MNXR175148: xenobiotic-transporting ATPase

Reaction: H(+) [side 1] + ADP [side 1] + durhamycin A [side 2] + phosphate [side 1] = ATP [side 1] + durhamycin A [side 1] + H2O [side 1]
Mass and charge balanced. Transport between compartments.
EC numbers: 3.6.3.44 (Transferred entry: 7.6.2.2)

The same reaction in each source database:
- ModelSEED rxn18846 (xenobiotic-transporting ATPase; 3.6.3.44-RXN.ce.metaexp.CPD-14364_CPD-14364; ATP phosphohydrolase (steroid-exporting); ATP phosphohydrolase (xenobiotic-exporting); MDR protein; P-glycoprotein; PDR protein; multidrug-resistance protein; pleiotropic-drug-resistance protein; steroid-transporting ATPase): H2O [inside] + ATP [inside] + durhamycin A [inside] = ADP [inside] + Phosphate [inside] + H+ [inside] + durhamycin A [outside]
